Pathway figure: BRCA2/RAD51 pathway in response to DSBs
Paper: EMSY overexpression disrupts the BRCA2/RAD51 pathway in the DNA-damage response: implications for chromosomal instability/recombination syndromes as checkpoint diseases. Isabelle Cousineau, et al. Mol Genet Genomics. 2011 Apr;285(4):325-340. PMC3064890, Fig. 4
Candidate Homo sapiens genes, from OCR of the figure and alias matching: ATR, EMSY, HP, BRCA2, ATM, ATRIP

Caption: A model for the BRCA2/RAD51 pathway in response to DSBs. Not all proteins and protein–protein interactions are shown and the outlines are for illustration only. a After their recruitment by BRCA1/MRN, BRCA2/RAD51 complexes act upstream and downstream of ATR (see text for details). b After disruption of nucleosomes and transformation of DSB ends into ssDNA by BRCA1/MRN and ATM (1), RPA/BRCA2/RAD51 recruits ATR (2) to enhance SCC/alignment before the formation/stabilization of D-loop at which the 3′-ssDNA end primes new DNA synthesis (3). ATR recruitment/activation could also occur during or after strand invasion and D-loop formation/stabilization, since transformation of DSB ends into 3′-ssDNA could be performed by the unwinding activity of MRN rather than its exonuclease activity that normally yields 5′-ssDNA ends. In this case, unwinding, strand invasion and D-loop formation/stabilization could occur simultaneously after the search for homology, alignment/pairing between DSB ends and the intact homologous dsDNA partner. In either case, the resulting intermediate can either disassemble, the newly synthesized strand can be displaced by unwinding to anneal with the non-invading 3′-ssDNA end to elicit non-crossover gene conversion only, or be processed to yield gene conversion with or without crossover (4). Short EMSY interferes with ATR recruitment/activation by overriding RPA (5), without affecting the ability of BRCA2/RAD51 to bind ssDNA and perform SSA (6). At D-loops, such as at gene promoters and replication origins, free RAD51 oligomers could also compete with RNA and DNA polymerases for ssDNA and thereby block initiation of transcription, replication and repair until activation/recruitment of PIKKs that would disrupt RAD51 oligomers into monomers. The loading of RAD51 oligomers by BRCA2ex27 on ssDNA may also act similarly until disruption of RAD51 filament by post-translational modifications (i.e., phosphorylation, ubiquitylation, sumoylation) that would allow transcription, replication and repair to proceed and thereby resume cell-cycle arrest. In this case, transcription and replication factors could act as cellular GPS (guiding position system) elements, recruiting checkpoint proteins to specific sites. Such BRCA2/RAD51 transcription/replication-checkpoint function could explain why checkpoint-deficient cells exhibit radio-resistant DNA synthesis, a characteristic feature of CIN syndromes, including BRCA-deficiency (see text). Thus, whereas RAD51 oligomer can act as a transcription/replication/repair repressor upstream of PIKKs, BRCA2/RAD51 complex can behave as both an activator and a repressor upstream and downstream of PIKKs, respectively
